Malonyl-CoA biosynthesis in Aeromonas hydrophila subsp. hydrophila (strain ATCC 7966 / DSM 30187 / BCRC 13018 / CCUG 14551 / JCM 1027 / KCTC 2358 / NCIMB 9240 / NCTC 8049)

Class: Lipid metabolism

Sub-pathway: malonyl-CoA from acetyl-CoA
Step 1 of 1: Acetyl-coenzyme A carboxylase carboxyl transferase subunit beta, gene accD (AHA_2679), UniProt A0KLN6, EC 2.1.3.15
  N(6)-carboxybiotinyl-L-lysyl-[protein] + acetyl-CoA = N(6)-biotinyl-L-lysyl-[protein] + malonyl-CoA [RHEA:54728]
  Cofactors: Zn(2+)
  Location: Cytoplasm
  Function: Component of the acetyl coenzyme A carboxylase (ACC) complex. Biotin carboxylase (BC) catalyzes the carboxylation of biotin on its carrier protein (BCCP) and then the CO(2) group is transferred by the transcarboxylase to acetyl-CoA to form malonyl-CoA.
  Evidence for the pathway: by sequence model
